gaa (ZFIN:ZDB-GENE-070212-2)
Organism: Danio rerio
Type: Gene Ontology causal activity model

Annotated activities:
- gaa has alpha-glucosidase activity [PMID 28045567]